MNXR117272: 2,3-dehydro-UWM6 monooxygenase/dehydratase

Reaction: 8-methyltetraphene-1,5,6,11,12-pentol (MNXM10451) + NAD(P) (MNXM137) + 2 H2O (WATER) = NAD(P)H (MNXM162231) + prejadomycin (MNXM6392) + O2 (MNXM735438)
Not balanced or not checked.
Compounds:
- 8-methyltetraphene-1,5,6,11,12-pentol (MNXM10451; metacycM:CPD-12951), C19H14O5, charge 0, SMILES CC1=CC2=C(C(O)=C1)C1=C(O)C3=CC=CC(O)=C3C(O)=C1C(O)=C2
- NAD(P) (MNXM137; metacycM:NAD-P-OR-NOP), C21H25N7O14P2*, charge -1, SMILES [*]O[C@@H]1[C@H](O)[C@@H](COP(=O)([O-])OP(=O)([O-])OC[C@H]2O[C@@H]([N+]3=CC=CC(C(N)=O)=C3)[C@H](O)[C@@H]2O)O[C@H]1N1C=NC2=C(N)N=CN=C21
- H2O (WATER; mnx:WATER), H2O, charge 0, SMILES [H]O[H]
- NAD(P)H (MNXM162231; metacycM:NADH-P-OR-NOP), C21H26N7O14P2*, charge -2, SMILES [*]O[C@@H]1[C@H](O)[C@@H](COP(=O)([O-])OP(=O)([O-])OC[C@H]2O[C@@H](N3C=CCC(C(N)=O)=C3)[C@H](O)[C@@H]2O)O[C@H]1N1C=NC2=C1N=CN=C2N
- prejadomycin (MNXM6392; metacycM:CPD-12950), C19H16O5, charge 0, SMILES CC1=CC(=O)[C@@H]2C3=CC4=CC=CC(O)=C4C(O)=C3C(=O)C[C@]2(O)C1
- O2 (MNXM735438; chebi:15379), O2, charge 0, SMILES O=O

The same reaction in each source database:
- MetaCyc RXN-11982 (2,3-dehydro-UWM6 monooxygenase/dehydratase): prejadomycin + dioxygen + NAD(P)H + H+ => 8-methyltetraphene-1,5,6,11,12-pentol + 2 H2O + NAD(P)+
- ModelSEED rxn22288 (prejadomycin monooxygenase/dehydratase; 2,3-dehydro-UWM6 monooxygenase/dehydratase; RXN-11982.c): O2 + H+ + 2,3-Dehydro-UWM6 + NADH-P-OR-NOP = 2 H2O + 8-methyltetraphene-1,5,6,11,12-pentol + NAD-P-OR-NOP
